Curated chemical-gene interactions, Comparative Toxicogenomics Database
Organism: Danio rerio

Effects on cell and tissue processes:
- [4-bromo-2-(4-chlorophenyl)-5-(trifluoromethyl)-1H-pyrrole-3-carbonitrile affects purine-containing compound metabolic process] which results in decreased abundance of the compound, in Embryo, Nonmammalian (PMID 33027873)
- [[chromic chloride results in increased abundance of Chromium] which affects purine nucleoside metabolic process] which results in increased abundance of the compound, in Embryo, Nonmammalian (PMID 36727205)
- [[Potassium Dichromate results in increased abundance of Chromium] which affects purine nucleoside metabolic process] which results in increased abundance of the compound, in Embryo, Nonmammalian (PMID 36727205)
- [prothioconazole affects regulation of cellular amino acid metabolic process] which results in decreased abundance of the compound, in Embryo, Nonmammalian (PMID 31574395)

Compound: Inosine (MeSH D007288)
